LSM14A (LSM14A, SCD6 homolog A (S. cerevisiae))
Signalling relations curated in SPIKE. Organism: Homo sapiens.

- Upstream: ATR regulates (effect not stated) LSM14A by phosphorylation. Stokes et al (Comb Lab) [Stokes 2007, PMID 18077418]
- Upstream: ATM regulates (effect not stated) LSM14A by phosphorylation [Matsuoka 2007, PMID 17525332]